CDC27 (SGD:S000000180)
Organism: Saccharomyces cerevisiae S288C
Type: Gene Ontology causal activity model

Annotated activities:
- CDC27 acts in anaphase-promoting complex-dependent catabolic process [direct assay: PMID 8895471]
- CDC27 acts in protein ubiquitination [mutant phenotype: PMID 16481473]
Other statements:
- CDC27 (contributes to ubiquitin protein ligase activity) [mutant phenotype: PMID 16481473]
- CDC27 (located in nuclear periphery) [direct assay: PMID 25817432]
- CDC27 (part of anaphase-promoting complex) [direct assay: PMID 9469814]